# hypothetical protein (PA1741)

Organism: Pseudomonas aeruginosa PAO1
Location: Cytoplasmic
General function: cell redox homeostasis
Specific function: protein disulfide oxidoreductase activity, electron carrier activity